YNCP0011C (SGD:S000006571)
GO-CAM causal activity model. Organism: Saccharomyces cerevisiae S288C.

Annotated activities:
- YNCP0011C acts in translational elongation [PMID 9023104]
- YNCP0011C has ribosome binding [PMID 10024171]
- YNCP0011C has triplet codon-amino acid adaptor activity [PMID 9023104]
Other statements:
- YNCP0011C (located in cytosol) [PMID 9023104]